Automatic matches of the figure's words to Homo sapiens gene names (unchecked): PPOX, ABCG2, CPOX, ABCB6

Caption: Simplified schematic of PpIX synthesis in heme biosynthetic pathway. ABCG2: ATP-binding cassette G2; ABCB6: ATP-binding cassette B6; CPOX: coproporphyrinogen oxidase; PPOX: protoporphyrinogen oxidase
Paper: Fluorescence Guidance in Glioma Surgery: A Narrative Review of Current Evidence and the Drive Towards Objective Margin Differentiation. Matthew Elliot, et al. Cancers (Basel). 2025 Jun;17(12). PMC12190578, F2
Pathway figure: Simplified schematic of PpIX synthesis in heme biosynthetic pathway
